Usp22 (MGI:MGI:2144157)
GO-CAM causal activity model. Organism: Mus musculus.

Annotated activities:
- Usp22 has cysteine-type deubiquitinase activity [direct assay: PMID 16378762]
- Usp22 acts causally upstream of or within protein deubiquitination [direct assay: PMID 16378762]
- Usp22 acts causally upstream of or within ubiquitin-dependent protein catabolic process [curator inference: PMID 16378762]